KCTD9P6 (Homo sapiens): relations recorded in Comparative Toxicogenomics Database

KCTD9P6 is affected by butanal [PMID 26079696].